EC 3.2.1.114: mannosyl-oligosaccharide 1,3-1,6-alpha-mannosidase (BRENDA) (part 1 of 5)
MetaCyc pathways: complex N-linked glycan biosynthesis (plants); complex N-linked glycan biosynthesis (vertebrates)
KEGG pathways: N-Glycan biosynthesis; Various types of N-glycan biosynthesis

Protein in Drosophila melanogaster: PDB: 1PS3 [Shah 2003]; alpha-Man-IIa (Q24451) [Foster 1995, Numao 2003, Kuntz 2005, Englebienne 2007, Kumar 2008, Kuntz 2010, Petersen 2010]; studied in [Moremen 2002, Kawatkar 2006, Kuntz 2006, Rose 2012]; alpha-Man-IIa (Q24451) (alpha-Man-IIa (Q24451): isoform GMII) [Kuntz 2008, Fiaux 2008, Kuntz 2009, Zhong 2008]; alpha-Man-IIa (Q24451) (isoform GMII) [Shah 2008]
Reaction and mechanism in Drosophila melanogaster: Man5GlcNAc3-[protein] + 2 H2O = Man3GlcNAc3-[protein] + 2 alpha-D-mannopyranose (catalytic mechanism) [Shah 2003, Numao 2003]; Man5GlcNAc3-[protein] + 2 H2O = Man3GlcNAc3-[protein] + 2 alpha-D-mannopyranose (the conformational change of the bound mannoside to a high-energy B2,5 conformation is facilitated by steric hindrance from, and the formation of strong hydrogen bonds to, resiude D204) [Zhong 2008]
Natural substrates and products in Drosophila melanogaster: Manalpha(1-6)[Manalpha(1-3)]Manalpha(1-6)[GlcNAcbeta(1-2)Manalpha(1-3)]Manbeta(1-4)GlcNAcbeta(1-4)GlcNAc + 2 H2O -> Manalpha(1-6)[GlcNAcbeta(1-2)Manalpha(1-3)]Manbeta(1-4)GlcNAcbeta(1-4)GlcNAc + 2 alpha-D-mannose (N-glycosylation pathway) [Shah 2003]; asparagine-linked glycoprotein biosynthesis [Numao 2003]; 4-methylumbelliferyl alpha-D-mannopyranoside + H2O -> ? [Kuntz 2009]; GMII is involved in the creation of glycoproteins that contain complex carbohydrates. It is responsible for the formation of the core trimannose structure to which all complex carbohydrates are appended. It catalyses the hydrolysis of an alpha(1,6)- and an alpha(1,3)-linked mannose from GlcNAc-Man5-GlcNAc2 to form GlcNAc-Man3-GlcNAc2-Asn-X [Kuntz 2010]; GlcNAcMan5GlcNAc2 + H2O -> ? + alpha-D-mannose [Petersen 2010]
Substrates and products in Drosophila melanogaster: 4-nitrophenyl alpha-D-mannoside + H2O -> 4-nitrophenol + alpha-D-mannose [Shah 2003, Moremen 2002, Kumar 2008]; 2,4-dinitrophenyl alpha-D-mannoside + H2O -> 2,4-dinitrophenol + alpha-D-mannose [Numao 2003]; 2-deoxy-2-fluoro-alpha-D-mannosyl fluoride -> ? (wild-type and D341N mutant GMII, acts as very slow substrate of the mutant enzyme with a rate-limiting deglycosylation step) [Numao 2003]; 5-fluoro-beta-L-gulosyl fluoride + H2O -> ? (acts as slow substrate with a rate-limiting deglycosylation step, wild-type and D341N mutant GMII) [Numao 2003]; enzyme/active site structure and substrate binding, catalytic mechanism [Numao 2003]; 4-methylumbelliferyl alpha-D-mannoside + H2O -> 4-methylumbelliferol + alpha-D-mannose [Kawatkar 2006]; 2,5-dinitrophenyl-alpha-D-mannopyranoside + H2O -> 2,5-dinitrophenol + D-mannose [Kuntz 2008]; 2,5-dinitrophenyl-alpha-D-mannopyranoside + H2O -> 2,5-dinitrophenol + alpha-D-mannose (pH 5.6, room temperature) [Kuntz 2008]; 4-nitrophenyl-alpha-D-mannopyranoside + H2O -> 4-nitrophenol + alpha-D-mannose (30 min, 20°C) [Fiaux 2008]; 2,4-dinitrophenyl alpha-D-mannopyranoside + H2O -> ? [Zhong 2008]; 2,4-dinitrophenyl-alpha-D-mannopyranoside + H2O -> 2,4-dinitrophenol + D-mannose [Zhong 2008]; 4-methylumbelliferyl alpha-D-mannoside + H2O -> 4-methylumbelliferone + alpha-D-mannose [Zhong 2008]; about 80-fold preference of isoform GMII for the cleavage of substrates containing a nonreducing beta-(1,2)-linked GlcNAc group [Zhong 2008]; 2-(acetylamino)-2-deoxy-beta-D-glucopyranosyl-(1->2)-alpha-D-mannopyranosyl-(1->3)-[alpha-D-mannopyranosyl-(1->3)-alpha-D-mannopyranosyl-(1->6)]-beta-D-mannopyranosyl-(1->4)-2-(acetylamino)-2-deoxy-alpha-D-glucopyranose + H2O => 2-(acetylamino)-2-deoxy-beta-D-glucopyranosyl-(1->2)-alpha-D-mannopyranosyl-(1->3)-[alpha-D-mannopyranosyl-(1->6)]-beta-D-mannopyranosyl-(1->4)-2-(acetylamino)-2-deoxy-alpha-D-glucopyranose + D-mannose [Shah 2008]; 2-(acetylamino)-2-deoxy-beta-D-glucopyranosyl-(1->2)-alpha-D-mannopyranosyl-(1->3)-[alpha-D-mannopyranosyl-(1->3)-[alpha-D-mannopyranosyl-(1->6)]-alpha-D-mannopyranosyl-(1->6)]-beta-D-mannopyranosyl-(1->4)-2-(acetylamino)-2-deoxy-alpha-D-glucopyranose + H2O => 2-(acetylamino)-2-deoxy-beta-D-glucopyranosyl-(1->2)-alpha-D-mannopyranosyl-(1->3)-[alpha-D-mannopyranosyl-(1->3)-alpha-D-mannopyranosyl-(1->6)]-beta-D-mannopyranosyl-(1->4)-2-(acetylamino)-2-deoxy-alpha-D-glucopyranose + D-mannose [Shah 2008]; the cleavage mechanism involves formation of a covalent glycosyl-enzyme intermediate and results in net retention of configuration [Kuntz 2010]
Metals and ions in Drosophila melanogaster: Zn2+ (active site coordination to Zn2+) [Shah 2003, Numao 2003, Moremen 2002]; Zn2+ (GMII contains a Zn atom which forms contacts with substrate analogues, stabilizes catalytic intermediates, and other inhibitors observed in the active site) [Kuntz 2006]; Zn2+ (is involved in the catalytic activity of the enzyme and in the strong binding of inhibitors) [Englebienne 2007]; Zn2+ (di-epi-swainsonine has only a single hydroxyl group at C-8 interacting with the zinc ion of the enzyme) [Kumar 2008]; Zn2+ [Kuntz 2008, Kuntz 2010]; Zn2+ (crystallization data) [Shah 2008]; Zn2+ (contains zinc) [Petersen 2010]; Zn2+ (contains one zinc atom) [Rose 2012]
Inhibitors (-) in Drosophila melanogaster: 1-deoxymannojirimycin (more inhibitory than kifunensine, mode of binding) [Shah 2003]; kifunensine (weak, mode of binding) [Shah 2003]; swainsonine (mode of binding; very strong) [Shah 2003]; 2-deoxy-2-fluoro-alpha-D-mannosyl fluoride (reversible, D341N mutant GMII) [Numao 2003]; 5-fluoro-beta-L-gulosyl fluoride (reversible, wild-type and D341N mutant GMII, inhibits only at low assay temperatures, acts as slow substrate at 37°C) [Numao 2003]; swainsonine [Numao 2003, Moremen 2002, Kuntz 2005, Kumar 2008, Kuntz 2008, Zhong 2008, Kuntz 2010, Rose 2012]; 1-deoxyamino-cyclopentitetrol [Kawatkar 2006]; 1-deoxyaminocyclopentitetrol (structural basis of the inhibition of Golgi alpha-mannosidase II and the role of the thiomethyl moiety in ligand-protein interactions, overview) [Kawatkar 2006]; Mannostatin A (structural basis of the inhibition of Golgi alpha-mannosidase II and the role of the thiomethyl moiety in ligand-protein interactions, overview) [Kawatkar 2006]; simulations of ligand/inhibitor binding [Kawatkar 2006]; N-benzyl mannostatin A (structural basis of the inhibition of Golgi alpha-mannosidase II and the role of the thiomethyl moiety in ligand-protein interactions, overview) [Kawatkar 2006]; N-benzyl-mannostatin [Kawatkar 2006]; diastereomer of salacinol [Kuntz 2005]; diastereomer of seleno-salacinol [Kuntz 2005]; ghavamiol [Kuntz 2005]; salacinol [Kuntz 2005, Englebienne 2007]; seleno-salacinol [Kuntz 2005]; noeuromycin [Kuntz 2006, Kuntz 2008]; (1S,2R,6R,7R,8S,8aS)-octahydroindolizine-1,2,6,7,8-pentol (most active) [Englebienne 2007]; (2R,3R,4R,5R)-2-(hydroxymethyl)piperidine-3,4,5-triol [Englebienne 2007]; (2R,3R,4R,5R)-5-amino-2-(hydroxymethyl)piperidine-3,4-diol [Englebienne 2007]; (2R,3R,4S)-2-([[(1R)-2-hydroxy-1-phenylethyl]amino]methyl)pyrrolidine-3,4-diol [Englebienne 2007, Fiaux 2008]; (2R,3R,4S)-2-([[(1S)-2-hydroxy-1-phenylethyl]amino]methyl)pyrrolidine-3,4-diol [Englebienne 2007]; (2R,3R,4S,5R)-2-([[(1R)-2-hydroxy-1-phenylethyl]amino]methyl)-5-methylpyrrolidine-3,4-diol [Englebienne 2007]; (2R,3R,4S,5S)-6-amino-2-(hydroxymethyl)-2,3,4,5-tetrahydropyridine-3,4,5-triol [Englebienne 2007]; (2R,3S,4R)-2-[(1R)-1-hydroxyethyl]pyrrolidine-3,4-diol (most active) [Englebienne 2007]; (2R,3S,4S)-1-[(2S,3S)-2,4-dihydroxy-3-(sulfooxy)butyl]-3,4-dihydroxy-2-(hydroxymethyl)tetrahydrothiophenium [Englebienne 2007]; (3R,4R)-4-aminopyrrolidin-3-ol [Englebienne 2007]; (5R,6R,7S,8R)-5-methyl-1,5,6,7,8,8a-hexahydrotetrazolo[1,5-a]pyridine-6,7,8-triol [Englebienne 2007]
Inhibitors (-) in Drosophila melanogaster: (5R,6R,7S,8S)-5-(hydroxymethyl)-1,5,6,7,8,8a-hexahydroimidazo[1,2-a]pyridine-6,7,8-triol [Englebienne 2007]; 5-thio-alpha-D-mannopyranosylamine [Englebienne 2007]; kifunensine [Englebienne 2007, Kuntz 2008]; N-[(R)-amino(phenyl)methyl]-5-thio-alpha-D-mannopyranosylamine [Englebienne 2007]; swainsonine (most active) [Englebienne 2007]; (1R,2S,8aS)-1,2-dihydroxyoctahydrothieno[1,2-a]thiopyranium chloride (good inhibitor, lacks a hydroxyl group at C-5, more than 140fold better inhibitor of GMII than di-epi-swainsonine) [Kumar 2008]; 8-epi-lentiginosine [Kumar 2008]; di-epi-swainsonine (weak inhibitor) [Kumar 2008]; Mannostatin A [Kumar 2008]; (3S,4S,5R,6R,E)-3,4,5-trihydroxy-6-(hydroxymethyl)piperidin-2-one O-4-chlorophenylcarbamoyl oxime [Kuntz 2008]; deoxymannojirimycin [Kuntz 2008, Rose 2012]; gluco-hydroxyiminolactam [Kuntz 2008, Petersen 2010]; glucoimidazole [Kuntz 2008]; mannoimidazole [Kuntz 2008, Petersen 2010]; N-octyl-6-epi-valienamine [Kuntz 2008]; [[(3S,4S,5R,6R)-3,4,5-trihydroxy-6-(hydroxymethyl)piperidin-2-ylidene]amino] N-(4-chlorophenyl)carbamate [Kuntz 2008]; (1S,2R,8R,8aR)-octahydroindolizine-1,2,8-triol [Fiaux 2008]; (2S,3R,4S)-2-([[(1R)-2-hydroxy-1-phenylethyl]amino]methyl)pyrrolidine-3,4-diol [Fiaux 2008]; (3R,4R,5R)-3,4-dihydroxy-5-([[(1R)-2-hydroxy-1-phenylethyl]amino]methyl)-1-methylpyrrolidin-2-one [Fiaux 2008]; (3R,4R,5R)-3,4-dihydroxy-5-([[(1R)-2-hydroxy-1-phenylethyl]amino]methyl)pyrrolidin-2-one [Fiaux 2008]; (3R,4R,5S)-3,4-dihydroxy-5-([[(1R)-2-hydroxy-1-phenylethyl]amino]methyl)-1-methylpyrrolidin-2-one (competitive inhibitor) [Fiaux 2008]; (3R,4R,5S)-3,4-dihydroxy-5-([[(1R)-2-hydroxy-1-phenylethyl]amino]methyl)pyrrolidin-2-one (competitve inhibitor) [Fiaux 2008]; swainsonine (competitve inhibitor) [Fiaux 2008]; (1R,2R,3R,4S,5R)-4-amino-5-methoxycyclopentane-1,2,3-triol [Kuntz 2009]; (1R,2R,3S,4R,5R)-5-aminocyclopentane-1,2,3,4-tetrol [Kuntz 2009]; (1R,2S,3R,4R,5R)-5-aminocyclopentane-1,2,3,4-tetraol [Kuntz 2009]; 1-deoxyaminocyclopentitetrol (poor inhibitor) [Kuntz 2009]; Mannostatin A (strong inhibitor, reversible, competitive) [Kuntz 2009]; mannostatin B (strong inhibitor, reversible, competitive) [Kuntz 2009]; mannostatin [Zhong 2008]; (1S,2R,5R,8R,8aR)-5-[2-(4-tert-butylphenyl)ethyl]octahydroindolizine-1,2,8-triol [Kuntz 2010]; (1S,2R,5S,8R,8aR)-5-[2-(4-tert-butylphenyl)ethyl]octahydroindolizine-1,2,8-triol [Kuntz 2010]; 1-(4-methylphenyl)-2-[(1S,2R,5R,8R,8aR)-1,2,8-trihydroxyoctahydroindolizin-5-yl]ethanone [Kuntz 2010]
Inhibitors (-) in Drosophila melanogaster: 1-(4-tert-butylphenyl)-2-[(1S,2R,5R,8R,8aR)-1,2,8-trihydroxyoctahydroindolizin-5-yl]ethanone [Kuntz 2010]; 1-(4-tert-butylphenyl)-2-[(1S,2R,5S,8R,8aR)-1,2,8-trihydroxyoctahydroindolizin-5-yl]ethanone [Kuntz 2010]; 1-phenyl-2-[(1S,2R,5R,8R,8aR)-1,2,8-trihydroxyoctahydroindolizin-5-yl]ethanone [Kuntz 2010]; inhibitor synthesis, overview [Kuntz 2010]; swainsonine (most powerful inhibitor) [Petersen 2010]
Ki in Drosophila melanogaster: 0.0000105 mM for swainsonine (pH 5.75, 37°C) [Shah 2003]; 5.2 mM for kifunensine (pH 5.75, 37°C) [Shah 2003]; 0.6 mM for 5-fluoro-beta-L-gulosyl fluoride (pH 5.6, 37°C, D341N mutant GMII) [Numao 2003]; 7.5 mM for 2-deoxy-2-fluoro-alpha-D-mannosyl fluoride (pH 5.6, 37°C, D341N mutant GMII) [Numao 2003]; 0.000036 mM for Mannostatin A [Kawatkar 2006, Kuntz 2009]; 0.000249 mM for N-benzyl mannostatin A [Kawatkar 2006]; 0.000249 mM for N-benzyl-mannostatin [Kawatkar 2006]; 0.265 mM for 1-deoxyaminocyclopentitetrol [Kawatkar 2006, Kuntz 2009]; 0.265 mM for 1-deoxyamino-cyclopentitetrol [Kawatkar 2006]; although too weak for full Ki analyses with the amounts of material available, all analogues with salacinol-like stereochemistry at positions 2 and 3 proved to be weak inhibitors of the enzyme with IC50 values of approximately 7.5 mM [Kuntz 2005]; 0.00002 mM for swainsonine [Kuntz 2008, Fiaux 2008]; 0.00002 mM for swainsonine (pH 5.6) [Kuntz 2008]; 0.002 mM for mannoimidazole [Kuntz 2008]; 0.002 mM for mannoimidazole (pH 5.6) [Kuntz 2008]; 0.013 mM for glucoimidazole [Kuntz 2008]; 0.013 mM for glucoimidazole (pH 5.6) [Kuntz 2008]; 0.017 mM for N-octyl-6-epi-valienamine [Kuntz 2008]; 0.017 mM for N-octyl-6-epi-valienamine (pH 5.6) [Kuntz 2008]; 0.02 mM for noeuromycin [Kuntz 2008]; 0.02 mM for noeuromycin (pH 5.6) [Kuntz 2008]; 0.07 mM for gluco-hydroxyiminolactam [Kuntz 2008]; 0.07 mM for gluco-hydroxyiminolactam (pH 5.6) [Kuntz 2008]; 0.4 mM for 1-deoxymannojirimycin [Kuntz 2008]; 0.4 mM for deoxymannojirimycin (pH 5.6) [Kuntz 2008]; 0.52 mM for (3S,4S,5R,6R,E)-3,4,5-trihydroxy-6-(hydroxymethyl)piperidin-2-one O-4-chlorophenylcarbamoyl oxime [Kuntz 2008]; 0.52 mM for [[(3S,4S,5R,6R)-3,4,5-trihydroxy-6-(hydroxymethyl)piperidin-2-ylidene]amino] N-(4-chlorophenyl)carbamate (pH 5.6) [Kuntz 2008]; 5 mM for kifunensine (pH 5.6) [Kuntz 2008]; 0.00002 mM for (1S,2R,8R,8aR)-octahydroindolizine-1,2,8-triol (20C, pH 6.8) [Fiaux 2008]; 0.001 mM for (3R,4R,5S)-3,4-dihydroxy-5-([[(1R)-2-hydroxy-1-phenylethyl]amino]methyl)-1-methylpyrrolidin-2-one [Fiaux 2008]; 0.001 mM for (3R,4R,5R)-3,4-dihydroxy-5-([[(1R)-2-hydroxy-1-phenylethyl]amino]methyl)-1-methylpyrrolidin-2-one (20C, pH 6.8) [Fiaux 2008]; 0.022 mM for (3R,4R,5S)-3,4-dihydroxy-5-([[(1R)-2-hydroxy-1-phenylethyl]amino]methyl)pyrrolidin-2-one [Fiaux 2008]; 0.022 mM for (3R,4R,5R)-3,4-dihydroxy-5-([[(1R)-2-hydroxy-1-phenylethyl]amino]methyl)pyrrolidin-2-one (20C, pH 6.8) [Fiaux 2008]; 0.067 mM for (2S,3R,4S)-2-([[(1R)-2-hydroxy-1-phenylethyl]amino]methyl)pyrrolidine-3,4-diol [Fiaux 2008]
Ki in Drosophila melanogaster: 0.067 mM for (2R,3R,4S)-2-([[(1R)-2-hydroxy-1-phenylethyl]amino]methyl)pyrrolidine-3,4-diol (20C, pH 6.8) [Fiaux 2008]; 0.000076 mM for (1R,2R,3R,4S,5R)-4-amino-5-methoxycyclopentane-1,2,3-triol [Kuntz 2009]; 0.00015 mM for mannostatin B [Kuntz 2009]; 0.0003 mM for (1R,2R,3S,4R,5R)-5-aminocyclopentane-1,2,3,4-tetrol [Kuntz 2009]; 0.0003 mM for (1R,2S,3R,4R,5R)-5-aminocyclopentane-1,2,3,4-tetraol [Kuntz 2009]; 0.0027 mM for 1-(4-methylphenyl)-2-[(1S,2R,5R,8R,8aR)-1,2,8-trihydroxyoctahydroindolizin-5-yl]ethanone (pH 5.75, 25°C) [Kuntz 2010]; 0.0027 mM for 1-(4-tert-butylphenyl)-2-[(1S,2R,5R,8R,8aR)-1,2,8-trihydroxyoctahydroindolizin-5-yl]ethanone (pH 5.75, 25°C) [Kuntz 2010]; 0.0028 mM for 1-phenyl-2-[(1S,2R,5R,8R,8aR)-1,2,8-trihydroxyoctahydroindolizin-5-yl]ethanone (pH 5.75, 25°C) [Kuntz 2010]; 0.003 mM for swainsonine (pH 5.75, 25°C) [Kuntz 2010]
IC50 in Drosophila melanogaster: 0.000017 mM for swainsonine [Englebienne 2007]; 0.72 mM for (2R,3R,4S)-2-([[(1S)-2-hydroxy-1-phenylethyl]amino]methyl)pyrrolidine-3,4-diol [Englebienne 2007]; 0.8 mM for (2R,3R,4S)-2-([[(1R)-2-hydroxy-1-phenylethyl]amino]methyl)pyrrolidine-3,4-diol [Englebienne 2007]; 1 mM for (2R,3R,4S,5R)-2-([[(1R)-2-hydroxy-1-phenylethyl]amino]methyl)-5-methylpyrrolidine-3,4-diol [Englebienne 2007]; 0.014 mM for 8-epi-lentiginosine [Kumar 2008]; 2 mM for di-epi-swainsonine [Kumar 2008]; 0.000029 mM for 1-(4-methylphenyl)-2-[(1S,2R,5R,8R,8aR)-1,2,8-trihydroxyoctahydroindolizin-5-yl]ethanone (pH 5.75, 25°C) [Kuntz 2010]; 0.000029 mM for 1-(4-tert-butylphenyl)-2-[(1S,2R,5R,8R,8aR)-1,2,8-trihydroxyoctahydroindolizin-5-yl]ethanone (pH 5.75, 25°C) [Kuntz 2010]; 0.00003 mM for 1-phenyl-2-[(1S,2R,5R,8R,8aR)-1,2,8-trihydroxyoctahydroindolizin-5-yl]ethanone (pH 5.75, 25°C) [Kuntz 2010]; 0.000037 mM for swainsonine (pH 5.75, 25°C) [Kuntz 2010]; 0.000044 mM for (1S,2R,5S,8R,8aR)-5-[2-(4-tert-butylphenyl)ethyl]octahydroindolizine-1,2,8-triol (pH 5.75, 25°C) [Kuntz 2010]; 0.00025 mM for 1-(4-tert-butylphenyl)-2-[(1S,2R,5S,8R,8aR)-1,2,8-trihydroxyoctahydroindolizin-5-yl]ethanone (pH 5.75, 25°C) [Kuntz 2010]; 0.00025 mM for (1S,2R,5R,8R,8aR)-5-[2-(4-tert-butylphenyl)ethyl]octahydroindolizine-1,2,8-triol (pH 5.75, 25°C) [Kuntz 2010]
KM in Drosophila melanogaster: 0.05 mM for 2,4-dinitrophenyl alpha-D-mannoside (pH 5.6, 37°C, D341N mutant GMII) [Numao 2003]; 0.2 mM for 5-fluoro-beta-L-gulosyl fluoride (pH 5.6, 37°C, wild-type GMII) [Numao 2003]; 5.5 mM for 2,4-dinitrophenyl alpha-D-mannoside (pH 5.6, 37°C, wild-type GMII) [Numao 2003]; 25 mM for 2-deoxy-2-fluoro-alpha-D-mannosyl fluoride (pH 5.6, 37°C, above, wild-type GMII) [Numao 2003]
kcat in Drosophila melanogaster: 0.0051 s-1 for 5-fluoro-beta-L-gulosyl fluoride (pH 5.6, 37°C, wild-type GMII) [Numao 2003]; 0.048 s-1 for 2,4-dinitrophenyl alpha-D-mannoside (pH 5.6, 37°C, D341N mutant GMII) [Numao 2003]; 8.6 s-1 for 2,4-dinitrophenyl alpha-D-mannoside (pH 5.6, 37°C, wild-type GMII) [Numao 2003]
Localisation in Drosophila melanogaster: Golgi apparatus [Shah 2003, Moremen 2002, Kuntz 2008, Fiaux 2008, Kuntz 2009, Zhong 2008, Shah 2008, Kuntz 2010, Rose 2012]; membrane (type II transmembrane protein with short cytoplasmic tail, single transmembrane domain and large hydrophilic C-terminal domain) [Foster 1995]; Golgi apparatus (Golgi alpha-mannosidase II) [Kawatkar 2006]
Source tissue in Drosophila melanogaster: embryo [Foster 1995]; SCHNEIDER-2 cell [Kuntz 2008]
Variants in Drosophila melanogaster: D341N (mutant with removed acid/base catalyst, 2fold lower Km and 200fold kcat values compared with the wild-type enzyme) [Numao 2003]; D204A (almost complete loss of activity. Residue D204 is involved in the conformational change of the bound mannoside to a high-energy B2,5 conformation. In the mutant, mannose adopts the low-energy 4C1 conformation) [Zhong 2008]; D204A (mutant of Drosophila melanogaster, residual mannosidase activity) [Zhong 2008]; D341N (acid-base mutant, residual mannosidase activity) [Zhong 2008]; D341N (almost complete loss of activity. Substrate mannose is found in a distorted high energy B2,5 conformation, which is necessary for it to fit in the confined space of the binding pocket) [Zhong 2008]
Subunits in Drosophila melanogaster: x * 127000, predicted from the amino acid sequence [Foster 1995]; x * 120500, D341N mutant GMII [Numao 2003]
Molecular weight in Drosophila melanogaster: 127000 Da (x * 127000, predicted from the amino acid sequence) [Foster 1995]; 120500 Da (x * 120500, D341N mutant GMII) [Numao 2003]
pH optimum in Drosophila melanogaster: 5.8 [Shah 2003]; 5.6 (assay at) [Numao 2003]; 5.75 (in MES buffer) [Kuntz 2005]; 5.75 (assay at) [Kuntz 2010]
pH range in Drosophila melanogaster: 3.8-9 (30 min) [Kuntz 2009]
Temperature optimum in Drosophila melanogaster: 37 °C (assay at) [Shah 2003, Numao 2003]; 37 °C [Kuntz 2005]; 20 °C [Fiaux 2008]; 25 °C (assay at) [Kuntz 2010]
Crystal structure in Drosophila melanogaster: crystal structure of enzyme with bound inhibitors kifunensine, swainsonine and 1-deoxymannojirimycin [Shah 2003]; wild-type and D341N mutant GMII, hanging drop vapor diffusion [Numao 2003]; enzyme in complex with inhibitors mannostatin A, N-benzyl mannostatin A, and 1-deoxyaminocyclopentitetrol, crystal growth overnight of enzyme solved in phosphate buffered reservoir solution, crystals are soaked for 3-6 h in 10 mM ligand solution, co-crystallization in Tris buffer without phosphate washing, X-ray diffraction structure determination and analysis, molecular modelling and structure simulation, overview [Kawatkar 2006]; hanging drop vapor diffusion [Kuntz 2005]; GMII complexed with inhibitors (2R,3R,4S)-2-([[(1R)-2-hydroxy-1-phenylethyl]amino]methyl)pyrrolidine-3,4-diol, (2R,3R,4S)-2-([[(1S)-2-hydroxy-1-phenylethyl]amino]methyl)pyrrolidine-3,4-diol, and (2R,3R,4S,5R)-2-([[(1R)-2-hydroxy-1-phenylethyl]amino]methyl)-5-methylpyrrolidine-3,4-diol, to 1.30-1.45 A resolution [Englebienne 2007]; by hanging-drop vapor diffusion method, GMII in complex with inhibitors di-epi-swainsonine and 8-epi-lentiginosine, both adopt a 3C6/E7 conformation, water molecule substructure in the active site plays a significant role in dictating inhibitory activity [Kumar 2008]; in complex with inhibitors mannoimidazole, glucoimidazole, N-octyl-6-epi-valienamine, gluco-hydroxyiminolactam, and [[(3S,4S,5R,6R)-3,4,5-trihydroxy-6-(hydroxymethyl)piperidin-2-ylidene]amino] N-(4-chlorophenyl)carbamate [Kuntz 2008]; in complex with inhibitors (3R,4R,5R)-3,4-dihydroxy-5-([[(1R)-2-hydroxy-1-phenylethyl]amino]methyl)pyrrolidin-2-one and (3R,4R,5R)-3,4-dihydroxy-5-([[(1R)-2-hydroxy-1-phenylethyl]amino]methyl)-1-methylpyrrolidin-2-one, to 1.08 A and 1.74 A resolution, respectively [Fiaux 2008]; in complex with inhibitor mannostatin A and its derivatives. The interaction with the backbone carbonyl of residue R876 is crucial to the high potency of the inhibitor and enhanced by the hydrophobic interaction between the thiomethyl group and an aromatic pocket vivinal to the cleavage site [Kuntz 2009]; mutants D204A and D341N in complex with 2,4-dinitrophenyl-alpha-D-mannopyranoside and in complex with oligosaccharides containing an alpha-(1,6)-or alpha-(1,3)-linked 1-thio-alpha-mannoside [Zhong 2008]; in complex with natural substrate GlcNAcMan5GlcNAc2 and with oligosaccharide Man5. The natural substrate binds in a large groove on the surface of the enzyme. This groove contains the site of the nucleophile D204, acid/base catalyst D341, and zinc ion. substrate binding does not induce any noticeable conformational change. the larger active site cleft contains three sugar-binding subsites [Shah 2008]
Crystal structure in Drosophila melanogaster: enzyme with bound unhibitors, X-ray diffraction structure determination and analysis [Kuntz 2010]
Cloning in Drosophila melanogaster: GmII is cloned, sequenced and localized to a single site, 85D14-18, on the right arm of chromosome 3 [Foster 1995]; expressed in S2 insect cells [Rose 2012]
Purification in Drosophila melanogaster: method not mentioned [Kawatkar 2006]
Application in Drosophila melanogaster: drug development (development of specific inhibitors of GMII that can lead to novel anti-metastatic or anti-inflammatory compounds) [Kuntz 2006]; medicine (promising target for drug development in anti-tumor therapies, ability of seven available docking programs to predict the binding mode and binding affinity of alpha-mannosidase II inhibitors) [Englebienne 2007]; drug development (the enzyme Golgi alpha-mannosidase II is a promising target for intervention in the glycosylation process) [Kuntz 2010]
Names used in Drosophila melanogaster: member of glycosyl hydrolase family 38 [Shah 2003, Numao 2003, Moremen 2002]; GmII [Foster 1995, Numao 2003, Kawatkar 2006, Kuntz 2005, Kuntz 2006, Englebienne 2007, Kumar 2008, Kuntz 2009, Zhong 2008, Kuntz 2010, Petersen 2010, Rose 2012]; Golgi alpha-mannosidase II [Kawatkar 2006, Kuntz 2005, Kuntz 2006, Englebienne 2007, Kumar 2008, Kuntz 2008, Kuntz 2009, Zhong 2008, Kuntz 2010, Petersen 2010, Rose 2012]; GH38 Golgi alpha-mannosidase II [Kuntz 2006]; alpha-mannosidase [Kuntz 2008]; dGMII [Kuntz 2008, Fiaux 2008]; Drosophila GMII [Kuntz 2008]; glycoside hydrolase [Kuntz 2008]; alpha-mannosidase II [Fiaux 2008]; mannose-trimming enzyme [Kuntz 2009]; mannosyl-oligosaccharide 1,3-1,6-alpha-mannosidase II [Kuntz 2009]

References:
[Shah 2003] Shah, N.; Kuntz, D.A.; Rose, D.R. Comparison of kifunensine and 1-deoxymannojirimycin binding to class I and II alpha-mannosidases demonstrates different saccharide distortions in inverting and retaining catalytic mechanisms (2003), Biochemistry, 42, 13812-13816.
[Foster 1995] Foster, J.M.; Yudkin, B.; Lockyer, A.E.; Roberts, D.B. Cloning and sequence analysis of GmII, a Drosophila melanogaster homologue of the cDNA encoding murine Golgi alpha-mannosidase II (1995), Gene, 154, 183-186.
[Numao 2003] Numao, S.; Kuntz, D.A.; Withers, S.G.; Rose, D.R. Insights into the mechanism of Drosophila melanogaster Golgi alpha-mannosidase II through the structural analysis of covalent reaction intermediates (2003), J. Biol. Chem., 278, 48074-48083.
[Moremen 2002] Moremen, K.W. Golgi alpha-mannosidase II deficiency in vertebrate systems: implications for asparagine-linked oligosaccharide processing in mammals (2002), Biochim. Biophys. Acta, 1573, 225-235.
[Kawatkar 2006] Kawatkar, S.P.; Kuntz, D.A.; Woods, R.J.; Rose, D.R.; Boons, G.J. Structural basis of the inhibition of Golgi alpha-mannosidase II by mannostatin A and the role of the thiomethyl moiety in ligand-protein interactions (2006), J. Am. Chem. Soc., 128, 8310-8319.
[Kuntz 2005] Kuntz, D.A.; Ghavami, A.; Johnston, B.D.; Pinto, B.M.; Rose, D.R. Crystallographic analysis of the interactions of Drosophila melanogaster Golgi alpha-mannosidase II with the naturally occurring glycomimetic salacinol and its analogues (2005), Tetrahedron Asymmetry, 16, 25-32.
[Kuntz 2006] Kuntz, D.A.; Liu, H.; Bols, M.; Rose, D.R. The role of the active site Zn in the catalytic mechanism of the GH38 Golgi alpha -mannosidase II: implications from noeuromycin inhibition (2006), Biocatal. Biotransform., 24, 55-61.
[Englebienne 2007] Englebienne, P.; Fiaux, H.; Kuntz, D.A.; Corbeil, C.R.; Gerber-Lemaire, S.; Rose, D.R.; Moitessier, N. Evaluation of docking programs for predicting binding of Golgi alpha-mannosidase II inhibitors: a comparison with crystallography (2007), Proteins, 69, 160-176.
[Kumar 2008] Kumar, N.S.; Kuntz, D.A.; Wen, X.; Pinto, B.M.; Rose, D.R. Binding of sulfonium-ion analogues of di-epi-swainsonine and 8-epi-lentiginosine to Drosophila Golgi alpha-mannosidase II: The role of water in inhibitor binding (2008), Proteins, 71, 1484-1496.
[Kuntz 2008] Kuntz, D.A.; Tarling, C.A.; Withers, S.G.; Rose, D.R. Structural analysis of Golgi alpha-mannosidase II inhibitors identified from a focused glycosidase inhibitor screen (2008), Biochemistry, 47, 10058-10068.
[Fiaux 2008] Fiaux, H.; Kuntz, D.A.; Hoffman, D.; Janzer, R.C.; Gerber-Lemaire, S.; Rose, D.R.; Juillerat-Jeanneret, L. Functionalized pyrrolidine inhibitors of human type II alpha-mannosidases as anti-cancer agents: optimizing the fit to the active site (2008), Bioorg. Med. Chem., 16, 7337-7346.
[Kuntz 2009] Kuntz, D.A.; Zhong, W.; Guo, J.; Rose, D.R.; Boons, G.J. The molecular basis of inhibition of Golgi alpha-mannosidase II by mannostatin A (2009), ChemBioChem, 10, 268-277.
[Zhong 2008] Zhong, W.; Kuntz, D.A.; Ember, B.; Singh, H.; Moremen, K.W.; Rose, D.R.; Boons, G.J. Probing the substrate specificity of Golgi alpha-mannosidase II by use of synthetic oligosaccharides and a catalytic nucleophile mutant (2008), J. Am. Chem. Soc., 130, 8975-8983.
[Shah 2008] Shah, N.; Kuntz, D.A.; Rose, D.R. Golgi alpha-mannosidase II cleaves two sugars sequentially in the same catalytic site (2008), Proc. Natl. Acad. Sci. USA, 105, 9570-9575.
[Kuntz 2010] Kuntz, D.A.; Nakayama, S.; Shea, K.; Hori, H.; Uto, Y.; Nagasawa, H.; Rose, D.R. Structural investigation of the binding of 5-substituted swainsonine analogues to Golgi alpha-mannosidase II (2010), ChemBioChem, 11, 673-680.
[Petersen 2010] Petersen, L.; Ardevol, A.; Rovira, C.; Reilly, P.J. Molecular mechanism of the glycosylation step catalyzed by Golgi alpha-mannosidase II: a QM/MM metadynamics investigation (2010), J. Am. Chem. Soc., 132, 8291-8300.
[Rose 2012] Rose, D.R. Structure, mechanism and inhibition of Golgi alpha-mannosidase II (2012), Curr. Opin. Struct. Biol., 22, 558-562.